Increased, leukocyte adherence
Key event 1410, AOP-Wiki

Level of organisation: Tissue
Upstream events: Reduced, PTGS2 function
Downstream events: Increased, leukocyte activation

Part of:
- NSAID induced PTGS2 inactivation to gastric ulcer (AOP 228, as key event)